Reactions of EC class 2.1.1 outside named pathways (BKMS-react) (part 6 of 6)

658. S-adenosyl-L-methionine + cytosine48 in tRNAThr(AGU) = S-adenosyl-L-homocysteine + 5-methylcytosine48 in tRNAThr(AGU)
   enzyme: multisite-specific tRNA:(cytosine-C5)-methyltransferase (EC 2.1.1.202)
   note: natural substrates, generic
   ids: BRENDA BS454566
659. S-adenosyl-L-methionine + cytosine48 in tRNAThr(CGT) = S-adenosyl-L-homocysteine + 5-methylcytosine48 in tRNAThr(CGT)
   enzyme: multisite-specific tRNA:(cytosine-C5)-methyltransferase (EC 2.1.1.202)
   note: natural substrates, generic
   ids: BRENDA BS454567
660. S-adenosyl-L-methionine + cytosine48 in tRNAThr(UGU) = S-adenosyl-L-homocysteine + 5-methylcytosine48 in tRNAThr(UGU)
   enzyme: multisite-specific tRNA:(cytosine-C5)-methyltransferase (EC 2.1.1.202)
   note: natural substrates, generic
   ids: BRENDA BS454568
661. S-adenosyl-L-methionine + cytosine48 in tRNATyr(GUA) = S-adenosyl-L-homocysteine + 5-methylcytosine48 in tRNATyr(GUA)
   enzyme: multisite-specific tRNA:(cytosine-C5)-methyltransferase (EC 2.1.1.202)
   note: natural substrates, generic
   ids: BRENDA BS454569
662. S-adenosyl-L-methionine + cytosine48 in tRNAVal(AAC) = S-adenosyl-L-homocysteine + 5-methylcytosine48 in tRNAVal(AAC)
   enzyme: multisite-specific tRNA:(cytosine-C5)-methyltransferase (EC 2.1.1.202)
   note: natural substrates, generic
   ids: BRENDA BS454570
663. S-adenosyl-L-methionine + cytosine48 in tRNAVal(CAC) = S-adenosyl-L-homocysteine + 5-methylcytosine48 in tRNAVal(CAC)
   enzyme: multisite-specific tRNA:(cytosine-C5)-methyltransferase (EC 2.1.1.202)
   note: natural substrates, generic
   ids: BRENDA BS454571
664. S-adenosyl-L-methionine + cytosine48 in tRNAVal(UAC) = S-adenosyl-L-homocysteine + 5-methylcytosine48 in tRNAVal(UAC)
   enzyme: multisite-specific tRNA:(cytosine-C5)-methyltransferase (EC 2.1.1.202)
   note: natural substrates, generic
   ids: BRENDA BS454572
665. S-adenosyl-L-methionine + cytosine49 in tRNAAsp(GUC) = S-adenosyl-L-homocysteine + 5-methylcytosine49 in tRNAAsp(GUC)
   enzyme: multisite-specific tRNA:(cytosine-C5)-methyltransferase (EC 2.1.1.202)
   note: natural substrates, generic
   ids: BRENDA BS454573
666. S-adenosyl-L-methionine + cytosine49 in tRNAGln(CUG) = S-adenosyl-L-homocysteine + 5-methylcytosine49 in tRNAGln(CUG)
   enzyme: multisite-specific tRNA:(cytosine-C5)-methyltransferase (EC 2.1.1.202)
   note: natural substrates, generic
   ids: BRENDA BS454574
667. S-adenosyl-L-methionine + cytosine49 in tRNAGln(UUG) = S-adenosyl-L-homocysteine + 5-methylcytosine49 in tRNAGln(UUG)
   enzyme: multisite-specific tRNA:(cytosine-C5)-methyltransferase (EC 2.1.1.202)
   note: natural substrates, generic
   ids: BRENDA BS454575
668. S-adenosyl-L-methionine + cytosine49 in tRNAGlu(CUC) = S-adenosyl-L-homocysteine + 5-methylcytosine49 in tRNAGlu(CUC)
   enzyme: multisite-specific tRNA:(cytosine-C5)-methyltransferase (EC 2.1.1.202)
   note: natural substrates, generic
   ids: BRENDA BS454576
669. S-adenosyl-L-methionine + cytosine49 in tRNAGlu(UUC) = S-adenosyl-L-homocysteine + 5-methylcytosine49 in tRNAGlu(UUC)
   enzyme: multisite-specific tRNA:(cytosine-C5)-methyltransferase (EC 2.1.1.202)
   note: natural substrates, generic
   ids: BRENDA BS454577
670. S-adenosyl-L-methionine + cytosine49 in tRNAGly(CCC) = S-adenosyl-L-homocysteine + 5-methylcytosine49 in tRNAGly(CCC)
   enzyme: multisite-specific tRNA:(cytosine-C5)-methyltransferase (EC 2.1.1.202)
   note: natural substrates, generic
   ids: BRENDA BS454578
671. S-adenosyl-L-methionine + cytosine49 in tRNAGly(GCC) = S-adenosyl-L-homocysteine + 5-methylcytosine49 in tRNAGly(GCC)
   enzyme: multisite-specific tRNA:(cytosine-C5)-methyltransferase (EC 2.1.1.202)
   note: natural substrates, generic
   ids: BRENDA BS454579
672. S-adenosyl-L-methionine + cytosine49 in tRNAGly(UCC) = S-adenosyl-L-homocysteine + 5-methylcytosine49 in tRNAGly(UCC)
   enzyme: multisite-specific tRNA:(cytosine-C5)-methyltransferase (EC 2.1.1.202)
   note: natural substrates, generic
   ids: BRENDA BS454580
673. S-adenosyl-L-methionine + cytosine49 in tRNALys(UUU) = S-adenosyl-L-homocysteine + 5-methylcytosine49 in tRNALys(UUU)
   enzyme: multisite-specific tRNA:(cytosine-C5)-methyltransferase (EC 2.1.1.202)
   note: natural substrates, generic
   ids: BRENDA BS454581
674. S-adenosyl-L-methionine + cytosine49 in tRNAPhe(GAA) = S-adenosyl-L-homocysteine + 5-methylcytosine49 in tRNAPhe(GAA)
   enzyme: multisite-specific tRNA:(cytosine-C5)-methyltransferase (EC 2.1.1.202)
   note: natural substrates, generic
   ids: BRENDA BS454582
675. S-adenosyl-L-methionine + cytosine49 in tRNAPro(AGG) = S-adenosyl-L-homocysteine + 5-methylcytosine49 in tRNAPro(AGG)
   enzyme: multisite-specific tRNA:(cytosine-C5)-methyltransferase (EC 2.1.1.202)
   note: natural substrates, generic
   ids: BRENDA BS454583
676. S-adenosyl-L-methionine + cytosine49 in tRNAPro(CGG) = S-adenosyl-L-homocysteine + 5-methylcytosine49 in tRNAPro(CGG)
   enzyme: multisite-specific tRNA:(cytosine-C5)-methyltransferase (EC 2.1.1.202)
   note: natural substrates, generic
   ids: BRENDA BS454584
677. S-adenosyl-L-methionine + cytosine49 in tRNAPro(UGG) = S-adenosyl-L-homocysteine + 5-methylcytosine49 in tRNAPro(UGG)
   enzyme: multisite-specific tRNA:(cytosine-C5)-methyltransferase (EC 2.1.1.202)
   note: natural substrates, generic
   ids: BRENDA BS454585
678. S-adenosyl-L-methionine + cytosine49 in tRNAThr(AGU) = S-adenosyl-L-homocysteine + 5-methylcytosine49 in tRNAThr(AGU)
   enzyme: multisite-specific tRNA:(cytosine-C5)-methyltransferase (EC 2.1.1.202)
   note: natural substrates, generic
   ids: BRENDA BS454586
679. S-adenosyl-L-methionine + cytosine49 in tRNAVal(AAC) = S-adenosyl-L-homocysteine + 5-methylcytosine49 in tRNAVal(AAC)
   enzyme: multisite-specific tRNA:(cytosine-C5)-methyltransferase (EC 2.1.1.202)
   note: natural substrates, generic
   ids: BRENDA BS454587
680. S-adenosyl-L-methionine + cytosine49 in tRNAVal(CAC) = S-adenosyl-L-homocysteine + 5-methylcytosine49 in tRNAVal(CAC)
   enzyme: multisite-specific tRNA:(cytosine-C5)-methyltransferase (EC 2.1.1.202)
   note: natural substrates, generic
   ids: BRENDA BS454588
681. S-adenosyl-L-methionine + cytosine49 in tRNAVal(UAC) = S-adenosyl-L-homocysteine + 5-methylcytosine49 in tRNAVal(UAC)
   enzyme: multisite-specific tRNA:(cytosine-C5)-methyltransferase (EC 2.1.1.202)
   note: natural substrates, generic
   ids: BRENDA BS454589
682. S-adenosyl-L-methionine + cytosine50 in tRNA = S-adenosyl-L-homocysteine + 5-methylcytosine50 in tRNA
   enzyme: multisite-specific tRNA:(cytosine-C5)-methyltransferase (EC 2.1.1.202)
   note: natural substrates, generic
   ids: BRENDA BS454598
683. S-adenosyl-L-methionine + cytosine50 in tRNAGlu(CUC) = S-adenosyl-L-homocysteine + 5-methylcytosine50 in tRNAGlu(CUC)
   enzyme: multisite-specific tRNA:(cytosine-C5)-methyltransferase (EC 2.1.1.202)
   note: natural substrates, generic
   ids: BRENDA BS454590
684. S-adenosyl-L-methionine + cytosine50 in tRNAGlu(UUC) = S-adenosyl-L-homocysteine + 5-methylcytosine50 in tRNAGlu(UUC)
   enzyme: multisite-specific tRNA:(cytosine-C5)-methyltransferase (EC 2.1.1.202)
   note: natural substrates, generic
   ids: BRENDA BS454591
685. S-adenosyl-L-methionine + cytosine50 in tRNAGly(CCC) = S-adenosyl-L-homocysteine + 5-methylcytosine50 in tRNAGly(CCC)
   enzyme: multisite-specific tRNA:(cytosine-C5)-methyltransferase (EC 2.1.1.202)
   note: natural substrates, generic
   ids: BRENDA BS454592
686. S-adenosyl-L-methionine + cytosine50 in tRNAGly(GCC) = S-adenosyl-L-homocysteine + 5-methylcytosine50 in tRNAGly(GCC)
   enzyme: multisite-specific tRNA:(cytosine-C5)-methyltransferase (EC 2.1.1.202)
   note: natural substrates, generic
   ids: BRENDA BS454593
687. S-adenosyl-L-methionine + cytosine50 in tRNAGly(UCC) = S-adenosyl-L-homocysteine + 5-methylcytosine50 in tRNAGly(UCC)
   enzyme: multisite-specific tRNA:(cytosine-C5)-methyltransferase (EC 2.1.1.202)
   note: natural substrates, generic
   ids: BRENDA BS454594
688. S-adenosyl-L-methionine + cytosine50 in tRNAPro(AGG) = S-adenosyl-L-homocysteine + 5-methylcytosine50 in tRNAPro(AGG)
   enzyme: multisite-specific tRNA:(cytosine-C5)-methyltransferase (EC 2.1.1.202)
   note: natural substrates, generic
   ids: BRENDA BS454595
689. S-adenosyl-L-methionine + cytosine50 in tRNAPro(CGG) = S-adenosyl-L-homocysteine + 5-methylcytosine50 in tRNAPro(CGG)
   enzyme: multisite-specific tRNA:(cytosine-C5)-methyltransferase (EC 2.1.1.202)
   note: natural substrates, generic
   ids: BRENDA BS454596
690. S-adenosyl-L-methionine + cytosine50 in tRNAPro(UGG) = S-adenosyl-L-homocysteine + 5-methylcytosine50 in tRNAPro(UGG)
   enzyme: multisite-specific tRNA:(cytosine-C5)-methyltransferase (EC 2.1.1.202)
   note: natural substrates, generic
   ids: BRENDA BS454597
691. S-adenosyl-L-methionine + cytosine59 in vtRNA1.2 = S-adenosyl-L-homocysteine + 5-methylcytosine59 in vtRNA1.2
   enzyme: multisite-specific tRNA:(cytosine-C5)-methyltransferase (EC 2.1.1.202)
   note: natural substrates, generic
   ids: BRENDA BS454599
692. S-adenosyl-L-methionine + cytosine59 in vtRNA1.3 = S-adenosyl-L-homocysteine + 5-methylcytosine59 in vtRNA1.3
   enzyme: multisite-specific tRNA:(cytosine-C5)-methyltransferase (EC 2.1.1.202)
   note: natural substrates, generic
   ids: BRENDA BS454600
693. S-adenosyl-L-methionine + cytosine69 in vtRNA1.1 = S-adenosyl-L-homocysteine + 5-methylcytosine69 in vtRNA1.1
   enzyme: multisite-specific tRNA:(cytosine-C5)-methyltransferase (EC 2.1.1.202)
   note: natural substrates, generic
   ids: BRENDA BS454601
694. S-adenosyl-L-methionine + cytosine72 in tRNACys = S-adenosyl-L-homocysteine + 5-methylcytosine72 in tRNACys
   enzyme: multisite-specific tRNA:(cytosine-C5)-methyltransferase (EC 2.1.1.202)
   note: natural substrates, generic
   ids: BRENDA BS454603
695. S-adenosyl-L-methionine + cytosine72 in tRNACys(GCA) = S-adenosyl-L-homocysteine + 5-methylcytosine72 in tRNACys(GCA)
   enzyme: multisite-specific tRNA:(cytosine-C5)-methyltransferase (EC 2.1.1.202)
   note: natural substrates, generic
   ids: BRENDA BS454602
696. S-adenosyl-L-methionine + cytosine72 in tRNAThr = S-adenosyl-L-homocysteine + 5-methylcytosine72 in tRNAThr
   enzyme: multisite-specific tRNA:(cytosine-C5)-methyltransferase (EC 2.1.1.202)
   note: natural substrates, generic
   ids: BRENDA BS454604
697. S-adenosyl-L-methionine + actin L-histidine73 = S-adenosyl-L-homocysteine + actin Ntau-methyl-L-histidine73
   enzyme: protein-histidine N-methyltransferase (EC 2.1.1.85)
   note: natural substrates
   ids: BRENDA BS454502
698. S-adenosyl-L-methionine + beta-actin L-histidine73 = S-adenosyl-L-homocysteine + beta-actin Ntau-methyl-L-histidine73
   enzyme: protein-histidine N-methyltransferase (EC 2.1.1.85)
   note: natural substrates
   ids: BRENDA BS454519
699. S-adenosyl-L-methionine + adenine37 in Escherichia coli tRNAArgACG = S-adenosyl-L-homocysteine + methyladenine37 in Escherichia coli tRNAArgACG
   enzyme: tRNA (adenine37)-methyltransferase (EC 2.1.1.B122)
   note: natural substrates, generic
   ids: BRENDA BS454507
700. S-adenosyl-L-methionine + adenine37 in Escherichia coli tRNAAspGUC = S-adenosyl-L-homocysteine + methyladenine37 in Escherichia coli tRNAAspGUC
   enzyme: tRNA (adenine37)-methyltransferase (EC 2.1.1.B122)
   note: natural substrates, generic
   ids: BRENDA BS454508
701. S-adenosyl-L-methionine + adenine37 in Escherichia coli tRNAGlnCUG = S-adenosyl-L-homocysteine + methyladenine37 in Escherichia coli tRNAGlnCUG
   enzyme: tRNA (adenine37)-methyltransferase (EC 2.1.1.B122)
   note: natural substrates, generic
   ids: BRENDA BS454509
702. S-adenosyl-L-methionine + adenine37 in Escherichia coli tRNAGlnUUG = S-adenosyl-L-homocysteine + methyladenine37 in Escherichia coli tRNAGlnUUG
   enzyme: tRNA (adenine37)-methyltransferase (EC 2.1.1.B122)
   note: natural substrates, generic
   ids: BRENDA BS454510
703. S-adenosyl-L-methionine + adenine37 in Escherichia coli tRNAGluUUC = S-adenosyl-L-homocysteine + methyladenine37 in Escherichia coli tRNAGluUUC
   enzyme: tRNA (adenine37)-methyltransferase (EC 2.1.1.B122)
   note: natural substrates, generic
   ids: BRENDA BS454511
704. S-adenosyl-L-methionine + adenine37 in Escherichia coli tRNAHisGUG = S-adenosyl-L-homocysteine + methyladenine37 in Escherichia coli tRNAHisGUG
   enzyme: tRNA (adenine37)-methyltransferase (EC 2.1.1.B122)
   note: natural substrates, generic
   ids: BRENDA BS454512
705. S-adenosyl-L-methionine + mRNA = S-adenosyl-L-homocysteine + mRNA containing N6-methyladenine
   enzyme: site-specific DNA-methyltransferase (adenine-specific) (EC 2.1.1.72)
   note: natural substrates, generic, nucleotide
   ids: BRENDA BS454622
706. S-adenosyl-L-methionine + adenine1322 in 28S rRNA = S-adenosyl-L-homocysteine + N1-methyladenine1322 in 28S rRNA
   enzyme: 28S rRNA (adenine1322-N1)-methyltransferase (EC 2.1.1.B128)
   note: natural substrates, generic
   ids: BRENDA BR53148
707. S-adenosyl-L-methionine + adenine22 in tRNASer = S-adenosyl-L-homocysteine + N1-methyladenine22 in tRNASer
   enzyme: tRNA (adenine22-N1)-methyltransferase (EC 2.1.1.217)
   note: natural substrates, generic
   ids: BRENDA BS454506
708. 2 S-adenosyl-L-methionine + adenine58 in tRNALys3 = 2 S-adenosyl-L-homocysteine + N1-methyladenine58 in tRNALys3
   enzyme: tRNA (adenine58-N1)-methyltransferase (EC 2.1.1.220)
   note: natural substrates, generic
   ids: BRENDA BS454147
709. S-adenosyl-L-methionine + adenine643 in 25S rRNA = S-adenosyl-L-homocysteine + N1-methyladenine643 in 25S rRNA
   enzyme: 25S rRNA (adenine645-N1)-methyltransferase (EC 2.1.1.287)
   note: natural substrates, generic
   ids: BRENDA BS454513
710. S-adenosyl-L-methionine + adenine670 in 25S rRNA = S-adenosyl-L-homocysteine + N1-methyladenine670 in 25S rRNA
   enzyme: 25S rRNA (adenine645-N1)-methyltransferase (EC 2.1.1.287)
   note: natural substrates, generic
   ids: BRENDA BS454514
711. S-adenosyl-L-methionine + adenine9 in tRNAArg = S-adenosyl-L-homocysteine + N1-methyladenine9 in tRNAArg
   enzyme: tRNA (adenine9-N1)-methyltransferase (EC 2.1.1.218)
   note: natural substrates, generic
   ids: BRENDA BS454515
712. S-adenosyl-L-methionine + adenine9 in tRNAAsp = S-adenosyl-L-homocysteine + N1-methyladenine9 in tRNAAsp
   enzyme: tRNA (adenine9-N1)-methyltransferase (EC 2.1.1.218)
   note: natural substrates, generic
   ids: BRENDA BS454516
713. S-adenosyl-L-methionine + adenine9 in tRNATrp = S-adenosyl-L-homocysteine + N1-methyladenine9 in tRNATrp
   enzyme: tRNA (adenine9-N1)-methyltransferase (EC 2.1.1.218)
   note: natural substrates, generic
   ids: BRENDA BS454517
714. S-adenosyl-L-methionine + guanine37 in tRNAAsp(GUC) = S-adenosyl-L-homocysteine + N1-methylguanine37 in tRNAAsp(GUC)
   enzyme: tRNA (guanine37-N1)-methyltransferase (EC 2.1.1.228)
   note: natural substrates, generic
   ids: BRENDA BS454611
715. S-adenosyl-L-methionine + guanine37 in tRNAPro(UGG) = S-adenosyl-L-homocysteine + N1-methylguanine37 in tRNAPro(UGG)
   enzyme: tRNA (guanine37-N1)-methyltransferase (EC 2.1.1.228)
   note: natural substrates, generic
   ids: BRENDA BS454613
716. S-adenosyl-L-methionine + guanine9 in tRNAArg = S-adenosyl-L-homocysteine + N1-methylguanine9 in tRNAArg
   enzyme: tRNA (guanine9-N1)-methyltransferase (EC 2.1.1.221)
   note: natural substrates, generic
   ids: BRENDA BS454615
717. S-adenosyl-L-methionine + guanine9 in tRNAAsp = S-adenosyl-L-homocysteine + N1-methylguanine9 in tRNAAsp
   enzyme: tRNA (guanine9-N1)-methyltransferase (EC 2.1.1.221)
   note: natural substrates, generic
   ids: BRENDA BS454616
718. S-adenosyl-L-methionine + guanine9 in tRNATrp = S-adenosyl-L-homocysteine + N1-methylguanine9 in tRNATrp
   enzyme: tRNA (guanine9-N1)-methyltransferase (EC 2.1.1.221)
   note: natural substrates, generic
   ids: BRENDA BS454617
719. S-adenosyl-L-methionine + wyosine37 in tRNAPhe = S-adenosyl-L-homocysteine + N1-methylwyosine37 in tRNAPhe
   enzyme: tRNA (guanine37-N1)-methyltransferase (EC 2.1.1.228)
   note: natural substrates, generic
   ids: BRENDA BS454633
720. S-adenosyl-L-methionine + guanine67 in tRNATrp = S-adenosyl-L-homocysteine + N2-methylguanine67 in tRNATrp
   enzyme: tRNA (guanine6-N2)-methyltransferase (EC 2.1.1.256)
   note: natural substrates, generic
   ids: BRENDA BS454614
721. L-lysyl-[protein] + 3 S-adenosyl-L-methionine = 3 H+ + N6,N6,N6-trimethyl-L-lysyl-[protein] + 3 S-adenosyl-L-homocysteine
   enzyme: protein N-terminal methyltransferase (EC 2.1.1.244)
   note: natural substrates
   ids: BRENDA BS454405
722. S-adenosyl-L-methionine + adenine in RNA = S-adenosyl-L-homocysteine + N6-methyladenine in RNA
   enzyme: mRNA m6A methyltransferase (EC 2.1.1.348)
   note: natural substrates, generic
   ids: BRENDA BS454504
723. S-adenosyl-L-methionine + protein L-histidine73 = S-adenosyl-L-homocysteine + protein Ntau-methyl-L-histidine73
   enzyme: protein-histidine N-methyltransferase (EC 2.1.1.85)
   note: natural substrates
   ids: BRENDA BS454629
724. S-adenosyl-L-methionine + [beta-catenin]-L-arginine = S-adenosyl-L-homocysteine + [beta-catenin]-Nomega-methyl-L-arginine
   enzyme: type III protein arginine methyltransferase (EC 2.1.1.321)
   note: natural substrates
   ids: BRENDA BS454634
725. 2 S-adenosyl-L-methionine + [beta-tubulin]-L-arginine = 2 S-adenosyl-L-homocysteine + [beta-tubulin]-Nomega,Nomega-dimethyl-L-arginine
   enzyme: type I protein arginine methyltransferase (EC 2.1.1.319)
   note: natural substrates
   ids: BRENDA BS454152
726. 2 S-adenosyl-L-methionine + [CBP/p300]-L-arginine = 2 S-adenosyl-L-homocysteine + [CBP/p300]-Nomega,Nomega-dimethyl-L-arginine
   enzyme: type I protein arginine methyltransferase (EC 2.1.1.319)
   note: natural substrates
   ids: BRENDA BS454153
727. 2 S-adenosyl-L-methionine + [coiled-coil domain of p54nrb]-L-arginine = 2 S-adenosyl-L-homocysteine + [coiled-coil domain of p54nrb]-Nomega,Nomega-dimethyl-L-arginine
   enzyme: type I protein arginine methyltransferase (EC 2.1.1.319)
   note: natural substrates
   ids: BRENDA BS454154
728. S-adenosyl-L-methionine + [eukaryotic translation initiation factor 2alpha]-L-arginine = S-adenosyl-L-homocysteine + [eukaryotic translation initiation factor 2alpha]-Nomega-methyl-L-arginine
   enzyme: type III protein arginine methyltransferase (EC 2.1.1.321)
   note: natural substrates
   ids: BRENDA BS454635
729. 2 S-adenosyl-L-methionine + [germ cell-specific protein Vasa]-L-arginine = 2 S-adenosyl-L-homocysteine + [germ cell-specific protein Vasa]-Nomega,Nomega'-dimethyl-L-arginine
   enzyme: type II protein arginine methyltransferase (EC 2.1.1.320)
   note: natural substrates
   ids: BRENDA BS454155
730. 2 S-adenosyl-L-methionine + [germ cell-specific protein Zili]-L-arginine = 2 S-adenosyl-L-homocysteine + [germ cell-specific protein Zili]-Nomega,Nomega'-dimethyl-L-arginine
   enzyme: type II protein arginine methyltransferase (EC 2.1.1.320)
   note: natural substrates
   ids: BRENDA BS454156
731. 2 S-adenosyl-L-methionine + [histone H3R17]-L-arginine = 2 S-adenosyl-L-homocysteine + [histone H3R17]-Nomega,Nomega-dimethyl-L-arginine
   enzyme: type I protein arginine methyltransferase (EC 2.1.1.319)
   note: natural substrates
   ids: BRENDA BS454157
732. 2 S-adenosyl-L-methionine + [histone H3R26]-L-arginine = 2 S-adenosyl-L-homocysteine + [histone H3R26]-Nomega,Nomega-dimethyl-L-arginine
   enzyme: type I protein arginine methyltransferase (EC 2.1.1.319)
   note: natural substrates
   ids: BRENDA BS454158
733. 2 S-adenosyl-L-methionine + [histone H3R2]-L-arginine = 2 S-adenosyl-L-homocysteine + [histone H3R2]-Nomega,Nomega'-dimethyl-L-arginine
   enzyme: type II protein arginine methyltransferase (EC 2.1.1.320)
   note: natural substrates
   ids: BRENDA BS454159
734. 2 S-adenosyl-L-methionine + [histone H3R8]-L-arginine = 2 S-adenosyl-L-homocysteine + [histone H3R8]-Nomega,Nomega'-dimethyl-L-arginine
   enzyme: type II protein arginine methyltransferase (EC 2.1.1.320)
   note: natural substrates
   ids: BRENDA BS454160
735. S-adenosyl-L-methionine + [histone H4R17]-L-arginine = S-adenosyl-L-homocysteine + [histone H4R17]-Nomega-methyl-L-arginine
   enzyme: type III protein arginine methyltransferase (EC 2.1.1.321)
   note: natural substrates
   ids: BRENDA BS454636
736. 2 S-adenosyl-L-methionine + [histone H4R3]-L-arginine = 2 S-adenosyl-L-homocysteine + [histone H4R3]-Nomega,Nomega'-dimethyl-L-arginine
   enzyme: type II protein arginine methyltransferase (EC 2.1.1.320)
   note: natural substrates
   ids: BRENDA BS454161
737. 2 S-adenosyl-L-methionine + [histone H4R3]-L-arginine = 2 S-adenosyl-L-homocysteine + [histone H4R3]-Nomega,Nomega-dimethyl-L-arginine
   enzyme: type I protein arginine methyltransferase (EC 2.1.1.319)
   note: natural substrates
   ids: BRENDA BS454162
738. S-adenosyl-L-methionine + [histone H4R3]-L-arginine = S-adenosyl-L-homocysteine + [histone H4R3]-Nomega-dimethyl-L-arginine
   enzyme: type III protein arginine methyltransferase (EC 2.1.1.321)
   note: natural substrates
   ids: BRENDA BS454637
739. 2 S-adenosyl-L-methionine + [KRAB-associated protein 1]-L-arginine = 2 S-adenosyl-L-homocysteine + [KRAB-associated protein 1]-Nomega,Nomega'-dimethyl-L-arginine
   enzyme: type II protein arginine methyltransferase (EC 2.1.1.320)
   note: natural substrates
   ids: BRENDA BS454163
740. 2 S-adenosyl-L-methionine + [NCOA2]-L-arginine = 2 S-adenosyl-L-homocysteine + [NCOA2]-Nomega,Nomega-dimethyl-L-arginine
   enzyme: type I protein arginine methyltransferase (EC 2.1.1.319)
   note: natural substrates
   ids: BRENDA BS454164
741. 2 S-adenosyl-L-methionine + [PABP1]-L-arginine = 2 S-adenosyl-L-homocysteine + [PABP1]-Nomega,Nomega-dimethyl-L-arginine
   enzyme: type I protein arginine methyltransferase (EC 2.1.1.319)
   note: natural substrates
   ids: BRENDA BS454165
742. S-adenosyl-L-methionine + [phosphatase 2A-C protein]-leucine = S-adenosyl-L-homocysteine + [phosphatase 2A-C protein]-leucine methyl ester
   enzyme: [phosphatase 2A protein]-leucine-carboxy methyltransferase (EC 2.1.1.233)
   note: natural substrates
   ids: BRENDA BS454639
743. 2 S-adenosyl-L-methionine + [SAP49]-L-arginine = 2 S-adenosyl-L-homocysteine + [SAP49]-Nomega,Nomega-dimethyl-L-arginine
   enzyme: type I protein arginine methyltransferase (EC 2.1.1.319)
   note: natural substrates
   ids: BRENDA BS454166
744. 2 S-adenosyl-L-methionine + [SER-2 tyramine receptor]-L-arginine = 2 S-adenosyl-L-homocysteine + [SER-2 tyramine receptor]-Nomega,Nomega'-dimethyl-L-arginine
   enzyme: type II protein arginine methyltransferase (EC 2.1.1.320)
   note: natural substrates
   ids: BRENDA BS454167
745. 2 S-adenosyl-L-methionine + [SRC-3]-L-arginine = 2 S-adenosyl-L-homocysteine + [SRC-3]-Nomega,Nomega-dimethyl-L-arginine
   enzyme: type I protein arginine methyltransferase (EC 2.1.1.319)
   note: natural substrates
   ids: BRENDA BS454168
746. 2 S-adenosyl-L-methionine + [voltage-gated sodium channel NaV1.5]-L-arginine = 2 S-adenosyl-L-homocysteine + [voltage-gated sodium channel NaV1.5]-Nomega,Nomega'-dimethyl-L-arginine
   enzyme: type II protein arginine methyltransferase (EC 2.1.1.320)
   note: natural substrates
   ids: BRENDA BS454169
747. S-adenosyl-L-methionine + 2-heptyl-1-hydroxyquinolin-4(1H)-one = S-adenosyl-L-homocysteine + 2-heptyl-1-methoxyquinolin-4(1H)-one
   enzyme: 2-heptyl-1-hydroxyquinolin-4(1H)-one methyltransferase (EC 2.1.1.374)
   note: natural substrates
   ids: BRENDA BR53188
748. S-adenosyl-L-methionine + a 5'-(N7-methyl 5'-triphosphoguanosine)-(2'-O-methyl-ribonucleotide)-(ribonucleotide)-[mRNA] = S-adenosyl-L-homocysteine + a 5'-(N7-methyl 5'-triphosphoguanosine)-(2'-O-methyl-ribonucleotide)-(2'-O-methyl-ribonucleotide)-[mRNA]
   enzyme: methyltransferase cap2 (EC 2.1.1.296)
   note: natural substrates, generic
   ids: BRENDA BR51019
749. S-adenosyl-L-methionine + G(5')pppAACA-[mRNA] = S-adenosyl-L-homocysteine + G(5')pppAmACA-[mRNA]
   enzyme: NNS virus cap methyltransferase (EC 2.1.1.375)
   note: natural substrates, generic
   ids: BRENDA BR53224
750. 2 S-adenosyl-L-methionine + G(5')pppAACA-[mRNA] = 2 S-adenosyl-L-homocysteine + m7G(5')pppAmACA-[mRNA]
   enzyme: NNS virus cap methyltransferase (EC 2.1.1.375)
   note: natural substrates, generic
   ids: BRENDA BR53223
751. S-adenosyl-L-methionine + G(5')pppAmACA-[mRNA] = S-adenosyl-L-homocysteine + m7G(5')pppAmACA-[mRNA]
   enzyme: NNS virus cap methyltransferase (EC 2.1.1.375)
   note: natural substrates, generic
   ids: BRENDA BR53225
752. a 5'-(5'-phospho)-tRNAHis + S-adenosyl-L-methionine = a 5'-(5'-phosphomethyl)-tRNAHis + S-adenosyl-L-homocysteine
   enzyme: tRNAHis-specific 5'-phosphate monomethyltransferase (EC 2.1.1.B140)
   note: natural substrates, generic
   ids: BRENDA BR53327
753. tRNAHis + S-adenosyl-L-methionine = methylated tRNAHis + S-adenosyl-L-homocysteine
   enzyme: tRNAHis-specific 5'-phosphate monomethyltransferase (EC 2.1.1.B140)
   note: natural substrates, generic, nucleotide
   ids: BRENDA BS458696
754. S-adenosyl-L-methionine + (RhoAA) C-terminal S-farnesyl-L-cysteine = S-adenosyl-L-homocysteine + (RhoA) C-terminal S-farnesyl-L-cysteine methyl ester
   enzyme: protein-S-isoprenylcysteine O-methyltransferase (EC 2.1.1.100)
   note: natural substrates, protein
   ids: BRENDA BS375280
755. S-adenosyl-L-methionine + cobalt-precorrin-2 = S-adenosyl-L-homocysteine + cobalt-precorrin-3A
   enzyme: precorrin-2 C20-methyltransferase (EC 2.1.1.130)
   note: natural substrates
   ids: BRENDA BS375287
756. S-adenosyl-L-methionine + cobalt-precorrin-6Y + 6 H+ = S-adenosyl-L-homocysteine + cobalt-precorrin-8X + 2 H2O
   enzyme: precorrin-6B C5,15-methyltransferase (decarboxylating) (EC 2.1.1.132)
   note: natural substrates
   ids: BRENDA BS375290
757. 2 S-adenosyl-L-methionine + cytidine 5'-{[hydroxy(2-hydroxyethyl)phosphonoyl]phosphate} + reduced acceptor = S-adenosyl-L-homocysteine + 5'-deoxyadenosine + L-methionine + cytidine 5'-{[hydroxy(2-hydroxypropyl)phosphonoyl]phosphate} + oxidized acceptor
   enzyme: cytidylyl-2-hydroxyethylphosphonate methyltransferase (EC 2.1.1.308)
   note: natural substrates, generic
   ids: BRENDA BR51180
758. 2 S-adenosyl-L-methionine + N-acetyldemethylphosphinothricin + reduced acceptor = S-adenosyl-L-homocysteine + 5'-deoxyadenosine + L-methionine + N-acetylphosphinothricin + oxidized acceptor
   enzyme: N-acetyldemethylphosphinothricin P-methyltransferase (EC 2.1.1.326)
   note: natural substrates, generic
   ids: BRENDA BR51704
759. 2 S-adenosyl-L-methionine + adenine2503 in 23S rRNA + 2 reduced [4Fe-4S] ferredoxin = S-adenosyl-L-homocysteine + L-methionine + 5'-deoxyadenosine + 8-methyladenine2503 in 23S rRNA + 2 oxidized [4Fe-4S] ferredoxin
   enzyme: 23S rRNA (adenine2503-C8)-methyltransferase (EC 2.1.1.224)
   note: natural substrates, generic, nucleotide
   ids: BRENDA BS434510
760. 2 S-adenosyl-L-methionine + adenine2503 in 23S rRNA = S-adenosyl-L-homocysteine + L-methionine + 5'-deoxyadenosine + 8-methyladenine2503 in 23S rRNA
   enzyme: 23S rRNA (adenine2503-C8)-methyltransferase (EC 2.1.1.224)
   note: natural substrates, generic, nucleotide
   ids: BRENDA BS415543
761. 2 S-adenosyl-L-methionine + adenine2503 in 23S rRNA + 2 reduced [4Fe-4S] ferredoxin = S-adenosyl-L-homocysteine + L-methionine + 5'-deoxyadenosine + 2-methyladenine2503 in 23S rRNA + 2 oxidized [4Fe-4S] ferredoxin
   enzyme: 23S rRNA (adenine2503-C2)-methyltransferase (EC 2.1.1.192)
   note: natural substrates, generic, nucleotide
   ids: BRENDA BS434509
762. 2 S-adenosyl-L-methionine + adenine2503 in 23S rRNA = S-adenosyl-L-homocysteine + L-methionine + 5'-deoxyadenosine + 2-methyladenine2503 in 23S rRNA
   enzyme: 23S rRNA (adenine2503-C2)-methyltransferase (EC 2.1.1.192)
   note: natural substrates, generic, nucleotide
   ids: BRENDA BS407337
763. 2 S-adenosyl-L-methionine + gentamicin X2 = S-adenosyl-L-homocysteine + G418 + 5'-deoxyadenosine + L-methionine
   enzyme: gentamin X2 methyltransferase (EC 2.1.1.B120)
   note: natural substrates
   ids: BRENDA BR53135
764. S-adenosyl-L-methionine + lanosterol = S-adenosyl-L-homocysteine + 24(28)-methylene-24,25-dihydro-lanosterol
   enzyme: cycloartenol 24-C-methyltransferase (EC 2.1.1.142)
   note: natural substrates
   ids: BRENDA BS419584
765. S-adenosyl-L-methionine + 2-methoxy-6-(all-trans-hexaprenyl)-1,4-benzoquinol = S-adenosyl-L-homocysteine + 6-methoxy-5-methyl-2-(all-trans)-hexaprenyl-1,4-benzoquinol
   enzyme: 2-methoxy-6-polyprenyl-1,4-benzoquinol methylase (EC 2.1.1.201)
   note: natural substrates
   ids: BRENDA BS407320
766. S-adenosyl-L-methionine + 2-methoxy-6-octaprenyl-1,4-benzoquinol = S-adenosyl-L-homocysteine + 6-methoxy-5-methyl-2-octaprenyl-1,4-benzoquinol
   enzyme: 2-methoxy-6-polyprenyl-1,4-benzoquinol methylase (EC 2.1.1.201)
   note: natural substrates
   ids: BRENDA BS407321
767. S-adenosyl-L-methionine + 7Me-GpppA-Cn = S-adenosyl-L-homocysteine + 7Me-GpppA-2'OMe-Cn
   enzyme: methyltransferase cap1 (EC 2.1.1.57)
   note: natural substrates, generic
   ids: BRENDA BS407333
768. S-adenosyl-L-methionine + GpppA-Cn = S-adenosyl-L-homocysteine + GpppA-2'OMe-Cn
   enzyme: methyltransferase cap1 (EC 2.1.1.57)
   note: natural substrates, generic
   ids: BRENDA BS407343
769. S-adenosyl-L-methionine + malonyl-CoA = S-adenosyl-L-homocysteine + malonyl-CoA methyl ester
   enzyme: malonyl-[acyl-carrier protein] O-methyltransferase (EC 2.1.1.197)
   note: natural substrates
   ids: BRENDA BS419585
770. more = more
   enzyme: phosphatidylethanolamine N-methyltransferase (EC 2.1.1.17); tRNA (guanine46-N7)-methyltransferase (EC 2.1.1.33); tRNA (uracil54-C5)-methyltransferase (EC 2.1.1.35)
   note: natural substrates, generic
   ids: BRENDA BS1440
771. DNA containing 4-O-methylthymine + [protein-L-cysteine = DNA lacking 4-O-methylthymine + [protein]-S-methyl-L-cysteine
   enzyme: methylated-DNA-[protein]-cysteine S-methyltransferase (EC 2.1.1.63)
   note: natural substrates, generic, nucleotide, protein
   ids: BRENDA BS319777
772. trimethylamine + a [Co(I) methylamine-specific corrinoid protein] = a [methyl-Co(III) methylamine-specific corrinoid protein] + dimethylamine
   enzyme: trimethylamine-corrinoid protein Co-methyltransferase (EC 2.1.1.250)
   note: natural substrates, generic, protein
   ids: BRENDA BS418108
773. trimethylamine + a [Co(I) trimethylamine-specific corrinoid protein] = a [methyl-Co(III) methylamine-specific corrinoid protein] + dimethylamine
   enzyme: trimethylamine-corrinoid protein Co-methyltransferase (EC 2.1.1.250)
   note: natural substrates, generic, protein
   ids: BRENDA BS418109
774. S-adenosyl-L-homocysteine + [gamma-tocopherol methyltransferase]-L-lysine = S-adenosyl-L-homocysteine [gamma-tocopherol methyltransferase]-N6-methyl-L-lysine
   enzyme: [ribulose-bisphosphate carboxylase]-lysine N-methyltransferase (EC 2.1.1.127)
   note: natural substrates, protein
   ids: BRENDA BS419555
775. (R)-isosalsoline + methyl group donor = N-methyl-(R)-isosalsoline + demethylated methyl group donor
   enzyme: amine N-methyltransferase (EC 2.1.1.49)
   note: natural substrates, generic
   ids: BRENDA BS370290
776. methanol + 5-hydroxybenzimidazolylcobamide = Co-methyl-Co-5-hydroxybenzimidazolylcobamide + H2O
   enzyme: methanol-corrinoid protein Co-methyltransferase (EC 2.1.1.90)
   note: natural substrates
   ids: BRENDA BS319987
777. methanol + cob(I)alamin = methyl-cob(III)alamin + H2O
   enzyme: methanol-corrinoid protein Co-methyltransferase (EC 2.1.1.90)
   note: natural substrates
   ids: BRENDA BS319988
778. L-methionine + nicotinamide = L-homocysteine + 1-methylnicotinamide
   enzyme: nicotinamide N-methyltransferase (EC 2.1.1.1)
   note: natural substrates
   ids: BRENDA BS370285
779. S-adenosyl-L-methionine + methylcob(III)alamin + 2-hydroxyethylphosphonate = 5'-deoxyadenosine + L-methionine + cob(III)alamin + (2S)-2-hydroxypropylphosphonate
   enzyme: cytidylyl-2-hydroxyethylphosphonate methyltransferase (EC 2.1.1.308)
   note: natural substrates
   ids: BRENDA BS429389
780. (2-hydroxyethyl)phosphonate + S-adenosyl-L-methionine + methylcobalamin = (S)-2-hydroxypropylphosphonate + L-methionine + 5'-deoxyadenosine + cob(II)alamin
   enzyme: cytidylyl-2-hydroxyethylphosphonate methyltransferase (EC 2.1.1.308)
   note: natural substrates
   ids: BRENDA BS406977
781. DNA (containing 6-O-methylguanine) + protein L-cysteine = DNA (without 6-O-methylguanine) + protein S-methyl-L-cysteine
   enzyme: methylated-DNA-[protein]-cysteine S-methyltransferase (EC 2.1.1.63)
   note: natural substrates, nucleotide, protein
   ids: BRENDA BR43906
782. DNA containing 6-O-methylguanine + [protein]-L-cysteine = DNA lacking 6-O-methylguanine + [protein]-S-methyl-L-cysteine
   enzyme: methylated-DNA-[protein]-cysteine S-methyltransferase (EC 2.1.1.63)
   note: natural substrates, generic, nucleotide, protein
   ids: BRENDA BS319775
783. DNA (containing 6-O-methylguanine) + [protein] L-cysteine = DNA (lacking 6-O-methylguanine) + protein S-methyl-L-cysteine
   enzyme: methylated-DNA-[protein]-cysteine S-methyltransferase (EC 2.1.1.63)
   note: natural substrates, generic, nucleotide, protein
   ids: BRENDA BS440219
784. DNA (containing 4-O-methylthymine) + protein L-cysteine = DNA (without 4-O-methylthymine) + protein S-methyl-L-cysteine
   enzyme: methylated-DNA-[protein]-cysteine S-methyltransferase (EC 2.1.1.63)
   note: natural substrates, generic, protein
   ids: BRENDA BR52049
785. DNA (containing 6-O-carboxymethylguanine) + protein L-cysteine = DNA (without 6-O-carboxymethylguanine) + protein S-carboxymethyl-L-cysteine
   enzyme: methylated-DNA-[protein]-cysteine S-methyltransferase (EC 2.1.1.63)
   note: natural substrates, generic, protein
   ids: BRENDA BS432771
786. DNA (containing O6-chloroethylguanine) + protein L-cysteine = DNA (without O6-chloroethylguanine) + protein S-chloroethyl-L-cysteine
   enzyme: methylated-DNA-[protein]-cysteine S-methyltransferase (EC 2.1.1.63)
   note: natural substrates, generic, protein
   ids: BRENDA BS432773
787. DNA (containing O6-[4-oxo-4-(3-pyridyl)butyl]guanine) + protein L-cysteine = DNA (without O6-[4-oxo-4-(3-pyridyl)butyl]guanine) + protein S-4-oxo-4-(3-pyridyl)butyl-L-cysteine
   enzyme: methylated-DNA-[protein]-cysteine S-methyltransferase (EC 2.1.1.63)
   note: natural substrates, generic, protein
   ids: BRENDA BS432774
788. glycine betaine + [Co(I) glycine betaine-specific corrinoid protein MV8465] = N,N-dimethylglycine + [methyl-Co(III) glycine betaine-specific corrinoid protein MV8465]
   enzyme: glycine betaine-corrinoid protein Co-methyltransferase (EC 2.1.1.376)
   note: natural substrates
   ids: BRENDA BS458635